Organism: Pseudomonas putida (strain ATCC 47054 / DSM 6125 / CFBP 8728 / NCIMB 11950 / KT2440)

Sub-pathway: carbamoyl phosphate from L-arginine
Step 1 of 2: Arginine deiminase, gene arcA (PP_1001), UniProt Q88P52, EC 3.5.3.6
  L-arginine + H2O = L-citrulline + NH4(+) [RHEA:19597]
  Location: Cytoplasm
  Evidence for the pathway: by sequence model
Step 2 of 2: Ornithine carbamoyltransferase, catabolic, gene arcB (PP_1000), UniProt Q88P53, EC 2.1.3.3
  carbamoyl phosphate + L-ornithine = L-citrulline + phosphate + H(+) [RHEA:19513]
  Location: Cytoplasm

Pathway: L-arginine degradation via ADI pathway (amino-acid degradation) in Pseudomonas putida (strain ATCC 47054 / DSM 6125 / CFBP 8728 / NCIMB 11950 / KT2440).
